Target: KCTD18
Organism: Homo sapiens
Identifier: Q6PI47
Protein name: BTB/POZ domain-containing protein KCTD18

Regulation collected from pathway and interaction resources:
AR (Androgen receptor) regulates transcription of KCTD18 [HTRIdb; PMID 20610535]
Binding partners, no direction known: APP [HINT, InnateDB; PMID 21244100, 21832049]

Intercellular roles and location: intracellular